MNXR205021: reaction in the MetaNetX namespace

Reaction: N-hexadecanoylethanolamine + phosphatidate(2-) = 1-Hexadecenoylglycerophosphoethanolamine (C16:1 Pe, Delta 9) + H2O
Not balanced or not checked.

The same reaction in each source database:
- VMH HEXDECEETH: Water + 1-Hexadecenoylglycerophosphoethanolamine (C16:1 Pe, Delta 9) => phosphatidate(2-) + Hexadecenoyl Ethanolamide, C16:1-Ethanolamide (Delta 9)
